Relations of Homo sapiens RNU6-893P in Comparative Toxicogenomics Database, through Pathway Commons

RNU6-893P is affected by herbicide [PMID 28711546].